Pentose phosphate pathway in Lactococcus lactis subsp. cremoris (strain SK11)

Class: Carbohydrate degradation

Sub-pathway: D-ribose 5-phosphate from D-ribulose 5-phosphate (non-oxidative stage)
Step 1 of 1: Ribose-5-phosphate isomerase A, gene rpiA (LACR_2538), UniProt Q02VQ6, EC 5.3.1.6
  aldehydo-D-ribose 5-phosphate = D-ribulose 5-phosphate [RHEA:14657]
  Function: Catalyzes the reversible conversion of ribose-5-phosphate to ribulose 5-phosphate.
  Evidence for the pathway: by sequence model
